Organism: Lactococcus lactis subsp. lactis Il1403
Source: RegPrecise 3
Regulator type: RNA regulatory element
Size: 2 genes in 1 operons
Method: comparative genomics reconstruction; positions are relative to the first gene's start codon

Regulated operons:
Operon pheS-pheT
  Element: CATAGATGTAAGAAG... at -315 (score 54.1)
  pheS (L0354): Phenylalanyl-tRNA synthetase alpha chain (EC 6.1.1.20)
  pheT (L0355): Phenylalanyl-tRNA synthetase beta chain (EC 6.1.1.20)

Regulon: T-box(Phe) regulon
Biological process: Amino acid metabolism
Effector: Phe-tRNA
Regulator family: RF00230
Regulog: T-box(Phe) - Streptococcaceae
